MNXR122455: reaction in the MetaNetX namespace

Reaction: 4-O-digalloyl-1,2,3,6-tetra-O-beta-D-galloylglucose (MNXM10230) + 1-O-galloyl-beta-D-glucose (MNXM726679) = D-glucose (MNXM1364061) + 2,4-O-digalloyl-1,3,6-tri-O-beta-D-galloylglucose (MNXM9767)
Mass and charge balanced.
EC numbers: 2.3.1

The same reaction in each source database:
- MetaCyc RXN-8727: 4-O-digalloyl-1,2,3,6-tetra-O-beta-D-galloylglucose + 1-O-galloyl-beta-D-glucose => 2,4-O-digalloyl-1,3,6-tri-O-beta-D-galloylglucose + D-glucopyranose
- ModelSEED rxn42357: beta-Glucogallin + 4-O-digalloyl-1,2,3,6-tetra-O-beta-D-galloylglucose = D-Glucose + 2,4-O-digalloyl-1,3,6-tri-O-beta-D-galloylglucose
